MNXR173078: 1-O-galloyl-beta-D-glucose:1-O-galloyl-beta-D-glucose O-galloyltransferase

Reaction: beta-D-glucose + 1,6-bis-O-galloyl-beta-D-glucose = 2 1-O-galloyl-beta-D-glucose
Mass and charge balanced.
Compounds:
- beta-D-glucose (MNXM1364060; chebi:15903), C6H12O6, charge 0, SMILES OC[C@H]1O[C@@H](O)[C@H](O)[C@@H](O)[C@@H]1O
- 1,6-bis-O-galloyl-beta-D-glucose (MNXM3418; chebi:15723), C20H20O14, charge 0, SMILES O=C(OC[C@H]1O[C@@H](OC(=O)C2=CC(O)=C(O)C(O)=C2)[C@H](O)[C@@H](O)[C@@H]1O)C1=CC(O)=C(O)C(O)=C1
- 1-O-galloyl-beta-D-glucose (MNXM726679; chebi:15834), C13H16O10, charge 0, SMILES O=C(O[C@@H]1O[C@H](CO)[C@@H](O)[C@H](O)[C@H]1O)C1=CC(O)=C(O)C(O)=C1
EC numbers: 2.3.1.90 (beta-glucogallin O-galloyltransferase)

The same reaction in each source database:
- ModelSEED rxn15012 (1-O-galloyl-beta-D-glucose:1-O-galloyl-beta-D-glucose O-galloyltransferase; R00049; beta-glucogallin O-galloyltransferase): 2 beta-Glucogallin = beta-D-Glucose + 1-O,6-O-Digalloyl-beta-D-glucose
